Pathway figure: Nitrogen cycle pathways and nitrogen cycle gene abundance
Paper: The hidden nitrogen nexus: stochastic assembly and linear gene synergies drive urban park microbial networks. Maoping Li, et al. Front Microbiol. 2025;16(NA). PMC12521161, F2

Caption: Nitrogen cycle pathways and nitrogen cycle gene abundance. Different colored arrows represented different nitrogen transformation pathways. Gray arrows and NA indicated that nitrogen cycle genes involved in the pathway were not detected in the samples. Numbers in parentheses represent the average abundance of the gene in park grassland soil (former) and water (latter). Red numbers indicate that the gene is enriched in water, while blue indicates that the gene is enriched in grassland soils. One-Way ANOVA was used to test for differences in nitrogen cycling gene abundance in park grassy soils and water
